MNXR116773: L-arginine dehydrogenase

Reaction: 5-guanidino-2-oxopentanoate + NAD(P)H + NH4(+) = NAD(P) + L-arginine + H2O
Not balanced or not checked.
Compounds:
- 5-guanidino-2-oxopentanoate (MNXM1037; chebi:58489), C6H11N3O3, charge 0, SMILES NC(=[NH2+])NCCCC(=O)C(=O)[O-]
- NAD(P)H (MNXM162231; metacycM:NADH-P-OR-NOP), C21H26N7O14P2*, charge -2, SMILES [*]O[C@@H]1[C@H](O)[C@@H](COP(=O)([O-])OP(=O)([O-])OC[C@H]2O[C@@H](N3C=CCC(C(N)=O)=C3)[C@H](O)[C@@H]2O)O[C@H]1N1C=NC2=C1N=CN=C2N
- NH4(+) (MNXM729302; chebi:28938), H4N, charge 1, SMILES [H][N+]([H])([H])[H]
- NAD(P) (MNXM137; metacycM:NAD-P-OR-NOP), C21H25N7O14P2*, charge -1, SMILES [*]O[C@@H]1[C@H](O)[C@@H](COP(=O)([O-])OP(=O)([O-])OC[C@H]2O[C@@H]([N+]3=CC=CC(C(N)=O)=C3)[C@H](O)[C@@H]2O)O[C@H]1N1C=NC2=C(N)N=CN=C21
- L-arginine (MNXM739527; chebi:32682), C6H15N4O2, charge 1, SMILES NC(=[NH2+])NCCC[C@H]([NH3+])C(=O)[O-]
- H2O (WATER; mnx:WATER), H2O, charge 0, SMILES [H]O[H]
EC numbers: 1.4.1.25 (L-arginine dehydrogenase)

The same reaction in each source database:
- MetaCyc RXN-11194: L-arginine + NAD(P)+ + H2O <= 5-guanidino-2-oxopentanoate + ammonium + NAD(P)H + H+
- ModelSEED rxn47494: H2O + L-Arginine + NAD-P-OR-NOP = NH3 + H+ + 2-Oxo-5-guanidinopentanoate + NADH-P-OR-NOP
